Transcription factor: BCLAF1 (BCL2 associated transcription factor 1)
Species: Homo sapiens
Database: OmniPath curated transcription factor targets

Targets, with the resources that list them (176):
- IRF4: ENCODE-proximal
- PFN1: ENCODE-proximal
- H1-3: ENCODE-proximal
- RFTN1: ENCODE-proximal
- ZNF365: ENCODE-distal
- SNAP29: ENCODE-proximal
- PTMA (prothymosin alpha): ENCODE-proximal
- C6orf47: ENCODE-proximal
- MCL1: ENCODE-proximal
- BCR: ENCODE-proximal
- MSH5: ENCODE-proximal
- DMKN: ENCODE-distal
- ACTB (actin beta): ENCODE-proximal
- PHB2: ENCODE-proximal
- RUNX3: ENCODE-distal
- TNFRSF17: ENCODE-distal
- FTL: ENCODE-proximal
- DARS1: ENCODE-distal
- DDAH2: ENCODE-proximal
- H2BC11: ENCODE-proximal
- C12orf57: ENCODE-proximal
- SELENOH: ENCODE-proximal
- H2AC21: ENCODE-proximal
- PROM2: ENCODE-distal
- SBSN: ENCODE-distal
- UBE2L3: ENCODE-proximal
- CRKL: ENCODE-proximal
- WDR74: ENCODE-proximal
- SLC3A2: ENCODE-proximal
- PPP1R10: ENCODE-proximal
- CCDC97: ENCODE-proximal
- PTPN6 (protein tyrosine phosphatase non-receptor type 6): ENCODE-proximal
- RASAL3: ENCODE-distal
- H2BC15 (H2B clustered histone 15): ENCODE-proximal
- MDC1: ENCODE-proximal
- H2AC14: ENCODE-proximal
- PHF19: ENCODE-proximal
- PMF1: ENCODE-proximal
- CFL1: ENCODE-proximal
- TUBB: ENCODE-proximal
- ZC3H7A: ENCODE-distal
- IRF2 (interferon regulatory factor 2): ENCODE-distal
- ZMPSTE24 (zinc metallopeptidase STE24): ENCODE-proximal
- CEACAM5: ENCODE-distal
- CCDC116: ENCODE-proximal
- SPN (sialophorin): ENCODE-distal
- CBX5: ENCODE-proximal
- CLNK: ENCODE-distal
- THAP7: ENCODE-proximal
- SP140: ENCODE-distal
- KIF2C: ENCODE-proximal
- GPANK1: ENCODE-proximal
- OPTN: ENCODE-distal
- MRPL44: ENCODE-proximal
- CHD2: ENCODE-proximal
- SLC2A5: ENCODE-distal
- H2BC21: ENCODE-proximal
- MAPK1: ENCODE-proximal
- PPIL2: ENCODE-proximal
- YDJC: ENCODE-proximal
- CSNK2B: ENCODE-proximal
- ANKRD30BL: ENCODE-proximal
- CNFN: ENCODE-distal
- PDE4DIP (phosphodiesterase 4D interacting protein): ENCODE-proximal
- NUP214: ENCODE-proximal
- H1-6: ENCODE-proximal
- RPS7: ENCODE-proximal
- CD74: ENCODE-proximal
- ZNF280B: ENCODE-proximal
- SDF2L1 (stromal cell derived factor 2 like 1): ENCODE-proximal
- UNK: ENCODE-proximal
- PARP16 (poly(ADP-ribose) polymerase family member 16): ENCODE-proximal
- TMEM107: ENCODE-proximal
- H2BC13: ENCODE-proximal
- H2AC20: ENCODE-proximal
- RCC1: ENCODE-proximal
- HCST (hematopoietic cell signal transducer): ENCODE-distal
- USPL1: ENCODE-proximal
- FAHD2B: ENCODE-distal
- FANCA (FA complementation group A): ENCODE-distal
- ADPRHL1 (ADP-ribosylhydrolase like 1): ENCODE-proximal
- TRAF1: ENCODE-proximal
- TOP3B: ENCODE-proximal
- H2BC6: ENCODE-proximal
- H1-5: ENCODE-proximal
- POLDIP3: ENCODE-proximal
- H3C3: ENCODE-proximal
- H1-2: ENCODE-proximal
- H2BC17: ENCODE-proximal
- KMT2E: ENCODE-proximal
- DGCR8: ENCODE-proximal
- H2BC12: ENCODE-proximal
- B2M: ENCODE-proximal
- DANCR: ENCODE-proximal
- HSPA1B: ENCODE-proximal
- AURKAIP1: ENCODE-proximal
- MUS81 (MUS81 structure-specific endonuclease subunit): ENCODE-proximal
- PI4KA: ENCODE-proximal
- GPR15: ENCODE-proximal
- MRPL40: ENCODE-proximal
- CALML5: ENCODE-distal
- DUSP22: ENCODE-proximal
- ATF4: ENCODE-proximal
- ZNF280A (zinc finger protein 280A): ENCODE-proximal
- LSR: ENCODE-distal
- ETFB: ENCODE-distal
- RPL37: ENCODE-proximal
- H2AC7 (H2A clustered histone 7): ENCODE-proximal
- CLDND1 (claudin domain containing 1): ENCODE-proximal
- RHOBTB3 (Rho related BTB domain containing 3): ENCODE-proximal
- CD79A: ENCODE-distal
- POLG2: ENCODE-proximal
- H1-4: ENCODE-proximal
- TMSB4X: ENCODE-proximal
- CAPG: ENCODE-distal
- ITGAX: ENCODE-distal
- PRAME: ENCODE-proximal
- TSPOAP1: ENCODE-proximal
- BHLHE40: ENCODE-proximal
- DUSP2: ENCODE-proximal
- PLCG2: ENCODE-distal
- H2BC14: ENCODE-proximal
- HNRNPA1: ENCODE-proximal
- CLIC1: ENCODE-proximal
- ZCCHC7: ENCODE-distal
- H3-3B: ENCODE-proximal
- GPR55: ENCODE-distal
- H2AC6: ENCODE-proximal
- CEACAM6: ENCODE-distal
- GP1BB: ENCODE-proximal
- CEACAM21: ENCODE-distal
- NME2P1: ENCODE-proximal
- EGR1: ENCODE-proximal
- KRTDAP: ENCODE-distal
- SNHG12: ENCODE-proximal
- H4C9: ENCODE-proximal
- TAF12: ENCODE-proximal
- LY86: ENCODE-proximal
- SLC16A14: ENCODE-distal
- SLC35B2: ENCODE-proximal
- H2AC17: ENCODE-proximal
- CCR7: ENCODE-proximal
- SRCAP: ENCODE-distal
- INO80B: ENCODE-proximal
- STX5: ENCODE-proximal
- GRHL3 (grainyhead like transcription factor 3): ENCODE-distal
- SF3A3: ENCODE-proximal
- ITGAL: ENCODE-distal
- H2BC5: ENCODE-proximal
- GATA3: ENCODE-distal
- CD68: ENCODE-proximal
- CALML3: ENCODE-distal
- RANBP1: ENCODE-proximal
- FCER2: ENCODE-distal
- TUBA1C: ENCODE-proximal
- HSH2D: ENCODE-distal
- UBC: ENCODE-proximal
- SDR42E1: ENCODE-distal
- FXYD3: ENCODE-distal
- ACTG1: ENCODE-proximal
- CORO1A: ENCODE-distal
- EEF1A1: ENCODE-proximal
- RHOH: ENCODE-distal
- C16orf54: ENCODE-distal
- DNAJB4: ENCODE-proximal
- ZFP36L1: ENCODE-proximal
- TRMT2A: ENCODE-proximal
- GCSAM: ENCODE-proximal
- MRPS18B: ENCODE-proximal
- DENND2D: ENCODE-proximal
- HIRA: ENCODE-proximal
- H2AC8: ENCODE-proximal
- NBPF1 (NBPF member 1): ENCODE-proximal
- EMG1: ENCODE-proximal
- H2AC12: ENCODE-proximal
- MED15: ENCODE-proximal
